MNXR195706: geraniol dehydrogenase (NADP(+))

Reaction: (E)-cinnamaldehyde + H(+) + NADPH = cinnamyl alcohol + NADP(+)
Mass and charge balanced.
Compounds:
- (E)-cinnamaldehyde (MNXM1364446; chebi:16731), C9H8O, charge 0, SMILES O=C/C=C/C1=CC=CC=C1
- H(+) (MNXM1; mnx:PROTON), H, charge 1, SMILES [H+]
- NADPH (MNXM738702; chebi:57783), C21H26N7O17P3, charge -4, SMILES NC(=O)C1=CN([C@@H]2O[C@H](COP(=O)([O-])OP(=O)([O-])OC[C@H]3O[C@@H](N4C=NC5=C4N=CN=C5N)[C@H](OP(=O)([O-])[O-])[C@@H]3O)[C@@H](O)[C@H]2O)C=CC1
- cinnamyl alcohol (MNXM1371657; chebi:17177), C9H10O, charge 0, SMILES OCC=CC1=CC=CC=C1
- NADP(+) (MNXM5; chebi:58349), C21H25N7O17P3, charge -3, SMILES NC(=O)C1=CC=C[N+]([C@@H]2O[C@H](COP(=O)([O-])OP(=O)([O-])OC[C@H]3O[C@@H](N4C=NC5=C4N=CN=C5N)[C@H](OP(=O)([O-])[O-])[C@@H]3O)[C@@H](O)[C@H]2O)=C1
EC numbers: 1.1.1; 1.1.1.183 (geraniol dehydrogenase (NADP(+))); 1.1.1.195 (cinnamyl-alcohol dehydrogenase); 1.1.1.2 (alcohol dehydrogenase (NADP(+)))

The same reaction in each source database:
- SABIO-RK 2900: H+ + NADPH + Cinnamaldehyde = NADP+ + Cinnamyl alcohol
